Automatic matches of the figure's words to Homo sapiens gene names (unchecked): C1S, C1R, C2, C3, C5, C7, C6, C9

Caption: The normal complement cascade. The complement system can be activated by the classic pathway, the lectin pathway, and the AP, all resulting in the formation of C3 convertases. The classic pathway is initiated by immune complexes that interact with C1q, ultimately leading to the formation of the classic pathway C3 convertase C4bC2a. The lectin pathway generates the same C3 convertase C4bC2a but is activated by the binding of mannose-binding lectins (MBLs) to carbohydrate moieties found primarily on the surface of microbial pathogens. The AP is capable of autoactivation by a mechanism called tick over of C3. Tick over occurs spontaneously at a low rate, generating a conformationally changed C3, which is referred to as C3(H2O). C3(H2O) is capable of binding CFB, resulting in the cleavage of CFB by complement factor D (CFD) and generating Ba and Bb and the formation of the AP C3 convertase C3 (H2O)Bb. Any of the C3 convertases can cleave C3 to C3a and C3b. The C3b fragment can bind to CFB. After the cleavage of CFB by CFD, the C3 convertase C3bBb is formed. This C3 convertase cleaves more C3 to C3b to generate even more C3 convertase in a powerful amplification loop, resulting in the full activation of the complement system. The plasma protein properdin stabilizes C3bBb and provides a platform for its in situ assembly on microbial surfaces, apoptotic cells, and malignant cells. C3b also initiates the terminal complement cascade by the formation of the C5 convertase through association with either of the C3 convertases (C4bC2aC3b or C3bBbC3b). The C5 convertase then cleaves C5 to C5a and C5b. C5b subsequently binds to C6, facilitating the binding of C7, C8, and C9 and culminating in the formation of the C5b-9 terminal membrane attack complex (MAC). The latter forms pores in the membrane of pathogens and damaged self-cells, thus promoting cell lysis. C3a and C5a are anaphylatoxins and among the most powerful effectors of complement activation capable of inducing chemotaxis, cell activation, and inflammatory signaling. MASP, mannose-binding lectin–associated serine protease.
Paper: Kidney Disease Caused by Dysregulation of the Complement Alternative Pathway: An Etiologic Approach. An S. De Vriese, et al. J Am Soc Nephrol. 2015 Dec;26(12):2917-2929. PMC4657846, Figure 1
Pathway figure: Normal complement cascade
